Pathway figure: Molecules examined by immunohistochemistry
Paper: CD30-positive peripheral T-cell lymphomas share molecular and phenotypic features. Bettina Bisig, et al. Haematologica. 2013 Aug;98(8):1250-1258. PMC3729906, Figure 1
Automatic matches of the figure's words to Homo sapiens gene names (unchecked): MAL, LCK, ITK, PLCG1, FYN, IMP3, SYK, NFATC2, CCND3, GATA1, JUNB, FOXP1, UNK, ICOS, CD52

Caption: Schematic representation of molecules examined by immunohistochemistry. The proteins explored are depicted in color, including molecules involved in T-cell receptor (TCR) signaling and T-cell differentiation/activation, and others. In brief, antigen ligation to the TCR/CD3 complex initiates a signaling cascade involving the protein tyrosine kinases ZAP-70, Lck, Fyn and Itk. Downstream consequences include Ca2+ flux, NFATc2 nuclear translocation, MAP kinase activation (ERK, JNK and p38), transcription and cytokine release. CD69 and ICOS, upregulated following TCR engagement, act as co-stimulatory molecules. Syk is a ZAP-70 homolog physiologically expressed in B cells. CD30 signaling activates the NFκB pathway and also ERK, thereby inducing JunB expression; conversely, JunB activates CD30 transcription. ALK fusion proteins phosphorylate STAT3, in addition to activating the ERK pathway. Downstream targets of pSTAT3 include CEBP/β and cyclin D3. Further information on the molecules explored is provided in Online Supplementary Table S2.
